seneciphylline
Homo sapiens, Comparative Toxicogenomics Database, MeSH C013678

Seneciphylline results in increased expression of protein:
- H2AX (PMID 31154085)

Interactions in context:
- CYP3A4 protein results in increased susceptibility to seneciphylline (PMID 32910235)

Effects on cell and tissue processes:
- [CYP3A4 protein results in increased susceptibility to seneciphylline] which results in decreased cellular metabolic process, in Hep G2 Cells (PMID 32910235)
- seneciphylline results in decreased cellular metabolic process, in Liver, Cell Line (PMID 31154085)
